A biochemical reaction

## Equation
L-Tryptophan + D-Ribulose 5-phosphate <=> (2S)-3-(1H-Indol-3-yl)-2-isocyanopropanoate + Hydroxyacetone + Formaldehyde + Orthophosphate + H2O

## Compounds
- H2O (C00001, H2O)
- Orthophosphate (C00009, H3PO4)
- Formaldehyde (C00067, CH2O)
- L-Tryptophan (C00078, C11H12N2O2)
- D-Ribulose 5-phosphate (C00199, C5H11O8P)
- Hydroxyacetone (C05235, C3H6O2)
- (2S)-3-(1H-Indol-3-yl)-2-isocyanopropanoate (C21892, C12H10N2O2)

The reaction described above: L-tryptophan:D-ribulose-5-phosphate lyase (isonitrile-forming)
KEGG reaction R12151

## Enzymes
- L-tryptophan isonitrile synthase (EC 4.1.99.25)

## Cross-references
- RHEA: 56699
